Regulon: Crp regulon
Species: Shewanella sp MR-4
Database: RegPrecise 3
Biological process: Carbon catabolism
Effector: Cyclic 3',5'-AMP
Regulator family: CRP
Regulator locus tag: Shewmr4_0618
Regulog: Crp - Shewanellaceae
Regulator type: Transcription factor
Regulation mode: repressor (activator)
Size: 346 genes in 181 operons
Method: comparative genomics reconstruction; positions are relative to the first gene's start codon

Regulated operons:
- yniC. Site: AAGTATGAATCAGGTCACACTC at -315 (score 3.9). Genes: yniC (Shewmr4_0436): 2-deoxyglucose-6-phosphate hydrolase YniC.
- SO3421. Site: AAACGAGATCTAAATCACATTT at -241 (score 4.9). Genes: SO3421 (Shewmr4_1133): b-type cytochrome, putative.
- fadI-fadJ. Site: AAGTTAGAATCAGATCACACTT at -135 (score 3.9). Genes: fadI (Shewmr4_1407): 3-ketoacyl-CoA thiolase (EC 2.3.1.16); fadJ (Shewmr4_1408): Enoyl-CoA hydratase (EC 4.2.1.17) / Delta(3)-cis-delta(2)-trans-enoyl-CoA isomerase (EC 5.3.3.8) / 3-hydroxyacyl-CoA dehydrogenase (EC 1.1.1.35) / 3-hydroxybutyryl-CoA epimerase (EC 5.1.2.3).
- SO2586-SO2585-SO2584. Site: GTTAGTGATGGCGATCACAAAC at -177 (score 4.2). Genes: SO2586 (Shewmr4_2182): inactive homolog of metal-dependent proteases, putative molecular chaperone; SO2585 (Shewmr4_2181): hypothetical protein; SO2584 (Shewmr4_2180): Tlr1621 protein.
- SO0439. Site: AAGCGTGAACTTAAGCACACTC at -77 (score 3.8). Genes: SO0439 (Shewmr4_0442): hypothetical protein.
- SO1247. Site: CAATGTGAGCTAGTTAACATCA at -273 (score 4.3). Genes: SO1247 (Shewmr4_1059): hypothetical protein.
- SO1328. Site: AAAATCGATTTTGCTCACACTA at -109 (score 4). Genes: SO1328 (Shewmr4_2868): transcriptional regulator, LysR family.
- SO3914-piuC. Site: TAATGTGACAAAGATTAAATTA at -134 (score 4.5). Genes: SO3914 (Shewmr4_3245): ferrichrome-iron receptor; piuC (Shewmr4_3244): iron-uptake factor PiuC.
- Shewana3_0095. Site: AAATTTGAGCTTGATCACACTA at -80 (score 4.8). Genes: Shewana3_0095 (Shewmr4_0094): hypothetical protein.
- bfd. Site: AAATGTGCGATGAGTAACAAAA at -113 (score 4.1). Genes: bfd (Shewmr4_0582): bacterioferritin-associated ferredoxin.
- SO3395. Site: AGTTGTGATCTTTGGCGCGTAT at -261 (score 4.2). Genes: SO3395 (Shewmr4_1156): hypothetical protein.
- SO1415. Sites: ATTCGTGAGTTATCTCGTGAAT at -241 (score 3.8); TGATGTGAGCTTAATCCCGATT at -94 (score 4). Genes: SO1415 (Shewmr4_0298): transcriptional regulator, TetR family.
- SO3588. Site: AAGTTTGAACCTTAGCAAAATT at -292 (score 3.8). Genes: SO3588 (Shewmr4_3002): gpr1/fun34/yaaH family protein.
- SO1278. Sites: TATTGTGAGTTAGGTCATGTCG at -249 (score 3.7); AAAAATGAACTAGATCAAAATA at -60 (score 4.1). Genes: SO1278 (Shewmr4_2909): methyl-accepting chemotaxis protein.
- cadC-SO0941. Site: CAATGTGCATCAACGCACATTA at -246 (score 3.8). Genes: cadC (Shewmr4_0783): transcriptional regulator-related protein; SO0941 (Shewmr4_0784): hypothetical protein.
- deoA-deoB-deoD-2. Site: AAGTGTGACCTAAATCTAGTTG at -135 (score 3.9). Genes: deoA (Shewmr4_1038): thymidine phosphorylase (EC 2.4.2.4); deoB (Shewmr4_1039): phosphopentomutase (EC 5.4.2.7); deoD-2 (Shewmr4_1040): purine nucleoside phosphorylase (EC 2.4.2.1).
- napD-napA-napG-napH-napB. Site: AACTTTGATCCCGATCGACTAT at -149 (score 3.9). Genes: napD (Shewmr4_0705): periplasmic nitrate reductase component NapD; napA (Shewmr4_0704): periplasmic nitrate reductase precursor (EC 1.7.99.4); napG (Shewmr4_0703): ferredoxin-type protein NapG (periplasmic nitrate reductase); napH (Shewmr4_0702): polyferredoxin NapH (periplasmic nitrate reductase); napB (Shewmr4_0701): nitrate reductase cytochrome c550-type subunit.
- SO1389. Site: AAATGTTATCTTTATCACTCAG at -150 (score 4.2). Genes: SO1389 (Shewmr4_2806): ROK family protein, in a cluster with chitinase.
- SO1388. Site: CTGAGTGATAAAGATAACATTT at -233 (score 4.2). Genes: SO1388 (Shewmr4_2807): Xaa-Pro aminopeptidase (EC 3.4.11.9).
- swp_3747. Site: AGATGTGACTTGCCTCACAATT at -85 (score 5). Genes: swp_3747 (Shewmr4_1141): hypothetical protein.
- yceI-SO2891. Site: TTAGGTGATCTTTGTCACAAAT at -103 (score 4.8). Genes: yceI (Shewmr4_1561): hypothetical protein; SO2891 (Shewmr4_1562): type IIA topoisomerase, B subunit.
- petA-petB-petC-sspA-sspB. Sites: CACTATGATCTGCTTCTAATTT at -132 (score 3.7); TAATGAGCCCCGCTTCAAACTT at -103 (score 3.7). Genes: petA (Shewmr4_0602): ubiquinol-cytochrome C reductase iron-sulfur subunit (EC 1.10.2.2); petB (Shewmr4_0603): ubiquinol--cytochrome c reductase, cytochrome B subunit (EC 1.10.2.2); petC (Shewmr4_0604): ubiquinol cytochrome C oxidoreductase, cytochrome C1 subunit; sspA (Shewmr4_0605): stringent starvation protein A; sspB (Shewmr4_0606): stringent starvation protein B.
- Shewmr4_2656. Site: TTCCTTGATTTAGATCACACTC at -136 (score 4.1). Genes: Shewmr4_2656: hypothetical protein.
- icd. Site: AAATGTGATCTACGCCTAAATG at -208 (score 3.9). Genes: icd (Shewmr4_1606): isocitrate dehydrogenase [NADP] (EC 1.1.1.42); monomeric isocitrate dehydrogenase [NADP] (EC 1.1.1.42).
- SO0141. Site: TTTCGTGAGCTAGATTAGATAT at -161 (score 4.1). Genes: SO0141 (Shewmr4_0134): sensory box/GGDEF family protein.
- SO1689. Site: AAGTGTGATACTTGCCACAAAA at -96 (score 4.5). Genes: SO1689 (Shewmr4_2587): lead, cadmium, zinc and mercury transporting ATPase (EC 3.6.3.3) (EC 3.6.3.5); copper-translocating P-type ATPase (EC 3.6.3.4).
- ycbW. Sites: TATTTTGATATTGAATAAAATA at -63 (score 3.8); TGATGTGCCAGTGTTCAAATAG at -34 (score 3.8); TTATGTTATTATTGCCACAAAA at -2 (score 4). Genes: ycbW (Shewmr4_1682): probable membrane protein YcbW.
- SO2797. Site: TTATGCGAGCGGAATCACATTT at -101 (score 4.7). Genes: SO2797 (Shewmr4_2417): glutaredoxin.
- tsx. Site: AGTCGCGACTTTGTTCACAATT at -144 (score 4.2). Genes: tsx (Shewmr4_1036): nucleoside-specific channel-forming protein, Tsx.
- Sputcn32_3857-Sputcn32_3858-Sputcn32_3859-Sputcn32_3860-Sputcn32_3861-Sputcn32_3862. Site: TTTTCTGACGCCGCTCACATTA at -316 (score 4.6). Genes: Sputcn32_3857 (Shewmr4_3822): hypothetical protein; Sputcn32_3858 (Shewmr4_3823): cytochrome O ubiquinol oxidase subunit II (EC 1.10.3.-); Sputcn32_3859 (Shewmr4_3824): cytochrome O ubiquinol oxidase subunit I (EC 1.10.3.-); Sputcn32_3860 (Shewmr4_3825): cytochrome O ubiquinol oxidase subunit III (EC 1.10.3.-); Sputcn32_3861 (Shewmr4_3826): cytochrome O ubiquinol oxidase subunit IV (EC 1.10.3.-); Sputcn32_3862 (Shewmr4_3827): heme O synthase, protoheme IX farnesyltransferase (EC 2.5.1.-) COX10-CtaB.
- Shewmr4_3715-SO4505-SO4506-SO4507-SO4508-SO4509-fdhB-1-SO4511. Sites: ATGCGTGATCCGTCGCAATTAT at -225 (score 3.8); TTTGATGATCCACCTCAAACAA at -131 (score 3.9). Genes: Shewmr4_3715: hypothetical protein; SO4505 (Shewmr4_3716): hypothetical protein probably related to Formate dehydrogenase function; SO4506 (Shewmr4_3717): iron-sulfur cluster-binding protein; SO4507 (Shewmr4_3718): putative formate dehydrogenase-specific chaperone; SO4508 (Shewmr4_3719): formate dehydrogenase subunit or accessory protein; SO4509 (Shewmr4_3720): formate dehydrogenase-O, major subunit (EC 1.2.1.2); fdhB-1 (Shewmr4_3721): formate dehydrogenase-O, iron-sulfur subunit (EC 1.2.1.2); putative formate dehydrogenase iron-sulfur subunit (EC 1.2.1.2); SO4511 (Shewmr4_3722): formate dehydrogenase -O, gamma subunit (EC 1.2.1.2).
- Shewmr4_2393. Site: AATTGTGCCGGATATCACTTTC at -125 (score 4.1). Genes: Shewmr4_2393: hypothetical protein.
- pckA. Site: CTCAATGATCCAGCTCACACTT at -149 (score 3.8). Genes: pckA (Shewmr4_0152): phosphoenolpyruvate carboxykinase [ATP] (EC 4.1.1.49).
- sfcA. Site: TTACGTGACTTACAGCACGTCT at -66 (score 3.9). Genes: sfcA (Shewmr4_3188): NAD-dependent malic enzyme (EC 1.1.1.38).
- SO3987. Site: TCTTGTGACCTAGTTCACGCCT at -83 (score 4.1). Genes: SO3987 (Shewmr4_0652): hypothetical protein.
- SO4118-mshH-mshI. Site: TATTGTAATTTAATCAACATTT at -312 (score 4.2). Genes: SO4118 (Shewmr4_3492): NADP-dependent malic enzyme (EC 1.1.1.40); mshH (Shewmr4_3491): MSHA biogenesis protein MshH, GGDEF:EAL domain protein; mshI (Shewmr4_3490): MSHA biogenesis protein MshI.
- yhgI. Site: AAGCGTGATGGATTTTGCAAAA at -128 (score 4.1). Genes: yhgI (Shewmr4_3804): NfuA Fe-S protein maturation.
- SO3776. Site: CAATGTGAGCGGCTTCAAATTG at -141 (score 4.2). Genes: SO3776 (Shewmr4_3123): hypothetical protein.
- rplY. Sites: AAGTGTGATCAAGATCGCGTGT at -255 (score 4.1); TTTTTTGATTCAGATCAAAGAC at -234 (score 4.3). Genes: rplY (Shewmr4_1834): LSU ribosomal protein L25p.
- fkpA. Site: TAGAGTGAGATTAATCACAGTT at -120 (score 4.4). Genes: fkpA (Shewmr4_3034): FKBP-type peptidyl-prolyl cis-trans isomerase FkpA precursor (EC 5.2.1.8).
- SO3774. Site: TATAGTGTTGTCCGTCACATTT at -132 (score 4.4). Genes: SO3774 (Shewmr4_3122): proline dehydrogenase (EC 1.5.99.8) (Proline oxidase) / delta-1-pyrroline-5-carboxylate dehydrogenase (EC 1.5.1.12).
- SO3797. Site: TTTTGTTATACTCGTCACCTTT at -53 (score 4.5). Genes: SO3797 (Shewmr4_3138): probable collagenase (EC 3.4.24.3).
- serA-SO0861. Site: TTATGCGATATTGTTCTAATTC at -143 (score 3.9). Genes: serA (Shewmr4_0718): D-3-phosphoglycerate dehydrogenase (EC 1.1.1.95); SO0861 (Shewmr4_0717): folate-dependent protein for Fe/S cluster synthesis/repair in oxidative stress.
- SO3553. Site: TTTTGTAACTATGATCACACAA at -70 (score 4.5). Genes: SO3553 (Shewmr4_2974): putative sulfate permease.
- miaE. Site: CGGTGTGATCAGGATCTCAGTT at -151 (score 4.1). Genes: miaE (Shewmr4_2501): tRNA-(ms[2]io[6]A)-hydroxylase (EC 1.-.-.-).
- Sputcn32_1245. Site: AGATGTGATCTAGATCGGCTTA at -234 (score 4.3). Genes: Sputcn32_1245 (Shewmr4_2761): transcriptional regulator, MarR family.
- nrfA. Sites: AAGTGTGAACAACAACACTATT at -131 (score 3.9); CATTTTGATCTAGCGCAAACTT at -108 (score 4.1). Genes: nrfA (Shewmr4_0659): cytochrome c552 precursor (EC 1.7.2.2).
- SO0319-SO0320-SO0321. Sites: TTTTGTGAAACGTTTCACTATT at -66 (score 4.6); TAGCGTGTTTTTCATCGAATTT at -25 (score 3.8). Genes: SO0319 (Shewmr4_3654): conserved domain protein; SO0320 (Shewmr4_3653): conserved domain protein; SO0321 (Shewmr4_3652): hypothetical protein.
- Shewmr4_0873-SO3681-Shewana3_3248. Site: TGACGTGATTTGTGGCGTATAA at -166 (score 3.7). Genes: Shewmr4_0873: hypothetical protein; SO3681 (Shewmr4_0874): universal stress protein family; Shewana3_3248 (Shewmr4_0875): UspA domain-containing protein.
- SO2111. Sites: GTCTTTGATCTGAATCAAAAAA at -100 (score 3.9); ACACGCGATCTTGATCACACTT at -79 (score 4.3). Genes: SO2111 (Shewmr4_1833): hypothetical protein.
- gloA. Sites: TTTTGTGAGCAAGAGCTAAATA at -205 (score 4); CAAAGTGATACAGCTCACATTA at -153 (score 4.8). Genes: gloA (Shewmr4_2107): lactoylglutathione lyase (EC 4.4.1.5).
- Sputcn32_1245. Site: AGATGTGATCTAGATCGGCTTA at -234 (score 4.3). Genes: Sputcn32_1245 (Shewmr4_2761): transcriptional regulator, MarR family.
- Shewmr4_1903. Sites: AAATGTGATGTGCGTCACATTT at -319 (score 5.6); AAATGTTATTTTATTAACAGCT at -275 (score 3.9). Genes: Shewmr4_1903: TonB-dependent receptor.
- moaA-moaC-moaD-moaE-modA-modB-modC. Site: TTGGGTGAGCGCTGTCACAGTT at -187 (score 3.9). Genes: moaA (Shewmr4_0273): molybdenum cofactor biosynthesis protein MoaA; moaC (Shewmr4_0274): molybdenum cofactor biosynthesis protein MoaC; moaD (Shewmr4_0275): molybdenum cofactor biosynthesis protein MoaD; moaE (Shewmr4_0276): molybdenum cofactor biosynthesis protein MoaE; modA (Shewmr4_0277): molybdenum ABC transporter, substrate-binding protein (TC 3.A.1.8.1); modB (Shewmr4_0278): molybdenum transport system permease protein ModB (TC 3.A.1.8.1); modC (Shewmr4_0279): molybdenum transport ATP-binding protein ModC (TC 3.A.1.8.1).
- SO1064-slyX-def-2-SO1061-spaP-SO1059. Site: AACTGTGATTAATCTCACTCTA at -56 (score 4.3). Genes: SO1064 (Shewmr4_3035): FOG: WD40 repeat; slyX (Shewmr4_3036): protein SlyX; def-2 (Shewmr4_3037): peptide deformylase (EC 3.5.1.88); SO1061 (Shewmr4_3038): TPR domain protein; spaP (Shewmr4_3039): Putative lipoprotein; SO1059 (Shewmr4_3040): membrane alanine aminopeptidase N (EC 3.4.11.2).
- cyaC. Site: TGGATTGATCCAGATCACAAAT at -162 (score 4.4). Genes: cyaC (Shewmr4_2867): Adenylate cyclase (EC 4.6.1.1).
- ygbA. Site: TTTTGTGCGCATCTTCATAAAT at -97 (score 4.1). Genes: ygbA (Shewmr4_3649): nitrosative stress induced protein.
- SO3120. Site: AAACGCGATCTTTATCACTATT at -186 (score 4.3). Genes: SO3120 (Shewmr4_1375): oxidoreductase, Gfo/Idh/MocA family.
- SO4138. Site: CATTGTGAAGCGTATCATGTAA at -96 (score 4.2). Genes: SO4138 (Shewmr4_3508): hypothetical protein.
- ccmA-ccmB-ccmC-ccmD-ccmE. Site: TTTTGTGATTAGAATCTCAGCA at -222 (score 4.2). Genes: ccmA (Shewmr4_0231): ABC transporter involved in cytochrome c biogenesis, ATPase component CcmA; ccmB (Shewmr4_0230): ABC transporter involved in cytochrome c biogenesis, CcmB subunit; ccmC (Shewmr4_0229): cytochrome c-type biogenesis protein CcmC, putative heme lyase for CcmE; ccmD (Shewmr4_0228): cytochrome c-type biogenesis protein CcmD, interacts with CcmCE; ccmE (Shewmr4_0227): cytochrome c-type biogenesis protein CcmE, heme chaperone.
- scyA. Sites: CAATTTGATGTGGTTCCAATAA at -234 (score 4); TGCTGAGATTCTAATCACAAAA at -125 (score 4.1). Genes: scyA (Shewmr4_0232): cytochrome c-type protein.
- SO2806. Site: TCTTGTGAATTGAGTCACAGAG at -95 (score 4). Genes: SO2806 (Shewmr4_2426): hypothetical protein.
- argR. Site: ATGTGTGACATGGATCTAATTT at -266 (score 4.5). Genes: argR (Shewmr4_3340): arginine pathway regulatory protein ArgR, repressor of arg regulon.
- SO2858-SO2857-SO2856-SO2855. Site: CCGTGTGAGGTATTTCGCAAAT at -105 (score 3.9). Genes: SO2858 (Shewmr4_1513): hypothetical protein; SO2857 (Shewmr4_1514): sodium solute symporter family protein; SO2856 (Shewmr4_1515): predicted signal-transduction protein containing cAMP-binding and CBS domains; SO2855 (Shewmr4_1516): DNA polymerase III epsilon subunit (EC 2.7.7.7).
- hemG-SO3719. Site: TTTTGTGAGCAAGCTAGAATTA at -320 (score 4.1). Genes: hemG (Shewmr4_3066): protoporphyrinogen IX oxidase, oxygen-independent, HemG (EC 1.3.-.-); SO3719 (Shewmr4_3065): hypothetical protein.
- udp. Site: TTCTGTGATCAAGTTAACCTTC at -92 (score 4.1). Genes: udp (Shewmr4_3505): Uridine phosphorylase (EC 2.4.2.3).
- acnB. Site: GAGTGTGACCTGATTCATACTT at -66 (score 4.1). Genes: acnB (Shewmr4_0437): aconitate hydratase 2 (EC 4.2.1.3) @ 2-methylisocitrate dehydratase (EC 4.2.1.99).
- Sputcn32_0539-SO4139. Site: TTACATGATACGCTTCACAATG at -94 (score 4.3). Genes: Sputcn32_0539 (Shewmr4_3509): mechanosensitive ion channel; SO4139 (Shewmr4_3510): tetratricopeptide repeat family protein.
- cydA-cydB. Site: TAGTGTGACTAGGGTCTCAGTA at -203 (score 4.2). Genes: cydA (Shewmr4_1239): cytochrome d ubiquinol oxidase, subunit I, CydA; cydB (Shewmr4_1240): cytochrome d ubiquinol oxidase, subunit II, CydB.
- narQ-narP. Sites: AAGTTTGCGCTAGATCAAAATG at -139 (score 3.7); AATAGTGTTGTTGTTCACACTT at -116 (score 4.5). Genes: narQ (Shewmr4_0658): Nitrate/nitrite sensor protein (EC 2.7.3.-); narP (Shewmr4_0657): Nitrate/nitrite response regulator protein.
- ilvC. Site: TATAGTGATTTCAATCACAACC at -86 (score 4.3). Genes: ilvC (Shewmr4_0361): Ketol-acid reductoisomerase (EC 1.1.1.86).
- SO0544-SO0544.1. Site: TTTTGTGATTAAGCGCATAACT at -146 (score 4.1). Genes: SO0544 (Shewmr4_0543): sensory box histidine kinase; SO0544.1 (Shewmr4_0544): response regulator receiver protein.
- Shewmr4_3843. Site: AAAAGCGACTCAGTTCACAATT at -95 (score 4.4). Genes: Shewmr4_3843: hypothetical protein.
- prlC. Site: AATTGTGAACTGAGTCGCTTTT at -136 (score 4.3). Genes: prlC (Shewmr4_3842): Oligopeptidase A (EC 3.4.24.70).
- SO0543. Site: AGTTATGCGCTTAATCACAAAA at -192 (score 4). Genes: SO0543 (Shewmr4_0542): hypothetical protein.
- SO1539. Site: AATAGTGAGCAATATCACGATT at -127 (score 4.5). Genes: SO1539 (Shewmr4_2719): Probable acylaminoacyl-peptidase (EC 3.4.19.1).
- cytcB. Site: AAATATTACCCCGATCACATTA at -95 (score 4.4). Genes: cytcB (Shewmr4_3907): diheme cytochrome c4.
- feoA-feoB. Sites: AAGTGTGATCTTGTTCTCACTT at -276 (score 5); CATTGAGATTTTTGTCACATAA at -153 (score 4.4). Genes: feoA (Shewmr4_2505): Ferrous iron transport protein A; feoB (Shewmr4_2504): Ferrous iron transport protein B.
- cdd. Site: AAACGCGAACTAACTCGCATTT at -82 (score 4.1). Genes: cdd (Shewmr4_2411): cytidine deaminase (EC 3.5.4.5).
- Swoo_2741. Site: AAATGTGATATTGGTCTTAAAT at -167 (score 4.6). Genes: Swoo_2741 (Shewmr4_2376): Alkyl hydroperoxide reductase subunit C-like protein.
- icd. Site: AATCGTGATATTGCTCACTATT at -149 (score 4.7). Genes: icd (Shewmr4_2720): Isocitrate dehydrogenase [NAD] (EC 1.1.1.41).
- cyaA. Sites: AAGTGTGACGAACTTCTCATTT at -92 (score 4.7); AAGTGTTAACATGAGCACACTT at -52 (score 3.9). Genes: cyaA (Shewmr4_0389): Adenylate cyclase (EC 4.6.1.1).
- putP. Site: TAATGGGTTCTTGCTCAAACAT at -73 (score 3.8). Genes: putP (Shewmr4_1398): proline/sodium symporter PutP (TC 2.A.21.2.1) @ propionate/sodium symporter.
- cobA-cysD-cysN-Shew_1424-cysC. Site: TTATGTGAGGTGACGCAAGTTT at -248 (score 4.2). Genes: cobA (Shewmr4_3073): uroporphyrinogen-III methyltransferase (EC 2.1.1.107); cysD (Shewmr4_3072): sulfate adenylyltransferase subunit 2 (EC 2.7.7.4); cysN (Shewmr4_3071): sulfate adenylyltransferase subunit 1 (EC 2.7.7.4); Shew_1424 (Shewmr4_3070): sulfate permease, Trk-type; cysC (Shewmr4_3069): adenylylsulfate kinase (EC 2.7.1.25).
- SO1821. Site: TTTTGTGATGTTTCTCTACATA at -140 (score 4.4). Genes: SO1821 (Shewmr4_2468): outer membrane porin, putative.
- SO2535. Site: TTTGTTGATTGCGATCACAATT at -193 (score 4.4). Genes: SO2535 (Shewmr4_2145): Predicted glutamine amidotransferase.
- engB. Site: TAATGTGATCGGGGTAATATTT at -96 (score 4.7). Genes: engB (Shewmr4_3906): GTP-binding protein EngB.
- cytcB. Site: AAATATTACCCCGATCACATTA at -95 (score 4.4). Genes: cytcB (Shewmr4_3907): Cytochrome c4.
- SO1410. Sites: TGCCGTGATCCAATTCACCTTT at -108 (score 4.4); TATTGTTAGTCACGTAACAATA at -68 (score 4.1). Genes: SO1410 (Shewmr4_0303): conserved domain protein.
- fumB. Site: AAATGTGATGTAGCCCAAAAAG at -104 (score 4.6). Genes: fumB (Shewmr4_2124): Fumarate hydratase class I, aerobic (EC 4.2.1.2).
- SO4743-deoR-glmS. Site: AAACTTGATCTAAGTCACGCTA at -116 (score 4.3). Genes: SO4743 (Shewmr4_3922): ferrichrome-iron receptor; deoR (Shewmr4_3921): transcriptional regulator of glmS gene, DeoR family; glmS (Shewmr4_3920): glucosamine--fructose-6-phosphate aminotransferase [isomerizing] (EC 2.6.1.16).
- fdrC-frdA-frdB. Site: ATTTGTGAGCGATATTAATTTT at -77 (score 3.9). Genes: fdrC (Shewmr4_0403): fumarate reductase cytochrome b subunit; frdA (Shewmr4_0404): succinate dehydrogenase flavoprotein subunit (EC 1.3.99.1); frdB (Shewmr4_0405): succinate dehydrogenase iron-sulfur protein (EC 1.3.99.1).
- SO2757. Site: ATTTAAGACCAATATCACATTT at -225 (score 4.2). Genes: SO2757 (Shewmr4_2377): Histidine permease YuiF.
- sel1. Site: TTTAGTGATATTAGTCAACTAA at -270 (score 4.2). Genes: sel1 (Shewmr4_0619): Sel1 domain protein repeat-containing protein precursor.
- hyaA-hyaB-hydC-hyaD-hyaE-hyaF. Sites: AAATTAGATCTGCATCATGTTA at -166 (score 3.9); ATTCTTGATATGCATCAAGAAT at -106 (score 4.2). Genes: hyaA (Shewmr4_1822): Quinone-reactive Ni/Fe-hydrogenase small chain precursor (EC 1.12.5.1); hyaB (Shewmr4_1821): Quinone-reactive Ni/Fe-hydrogenase large chain (EC 1.12.5.1); hydC (Shewmr4_1820): Ni,Fe-hydrogenase I cytochrome b subunit; hyaD (Shewmr4_1819): Hydrogenase maturation protease (EC 3.4.24.-); hyaE (Shewmr4_1818): NiFe hydrogenase assembly chaperone, HyaE; hyaF (Shewmr4_1817): NiFe hydrogenase assembly protein, HypF.
- Sbal_4271. Site: AAATGTGACGCGGATCACTTAT at -53 (score 5). Genes: Sbal_4271 (Shewmr4_0081): membrane protein, HPP family.
- Sbal_2136. Site: ATTTGTTACATTTATCACATAA at -84 (score 4.9). Genes: Sbal_2136 (Shewmr4_0950): putative OMR family iron-siderophore receptor precursor.
- hmgA. Sites: TTTTTAGATTGAGATAACAGAT at -144 (score 3.9); AATTGATAAGAAGATCACACTA at -88 (score 3.9). Genes: hmgA (Shewmr4_2291): Homogentisate 1,2-dioxygenase (EC 1.13.11.5).
- hemC-hemD-hemX-hemY. Sites: AAGTGTGCTCATGTTAACACTT at -172 (score 4.2); AAATGAGAAGTTCGTCACACTT at -132 (score 4.3). Genes: hemC (Shewmr4_0388): Porphobilinogen deaminase (EC 2.5.1.61); hemD (Shewmr4_0387): Uroporphyrinogen-III synthase (EC 4.2.1.75); hemX (Shewmr4_0386): Homolog of E. coli HemX protein; hemY (Shewmr4_0385): HemY domain-containing protein.
- cctA. Site: TTACATGATGCAGCGCACATTT at -184 (score 4.4). Genes: cctA (Shewmr4_2318): cytochrome c3.
- mviN-ribF-ileS-lspA-fkbP-2-lytB-pilV-pilW-pilX-pilY1-pilE. Site: TTTTTTGAGATGAATCACCTAA at -49 (score 4.5). Genes: mviN (Shewmr4_2959): proposed peptidoglycan lipid II flippase MurJ; ribF (Shewmr4_2958): riboflavin kinase (EC 2.7.1.26) / FMN adenylyltransferase (EC 2.7.7.2); ileS (Shewmr4_2957): isoleucyl-tRNA synthetase (EC 6.1.1.5); lspA (Shewmr4_2956): lipoprotein signal peptidase (EC 3.4.23.36); fkbP-2 (Shewmr4_2955): FKBP-type peptidyl-prolyl cis-trans isomerase slpA (EC 5.2.1.8); lytB (Shewmr4_2954): 4-hydroxy-3-methylbut-2-enyl diphosphate reductase (EC 1.17.1.2); pilV (Shewmr4_2953): type IV fimbrial biogenesis protein PilV; pilW (Shewmr4_2952): type IV fimbrial biogenesis protein PilW; pilX (Shewmr4_2951): type IV fimbrial biogenesis protein PilX; pilY1 (Shewmr4_2950): type IV fimbrial biogenesis protein PilY1; pilE (Shewmr4_2949): type IV pilus biogenesis protein PilE.
- nqrA-2-nqrB-2-nqrC-2-nqrD-1-nqrE-2-nqrF-2. Site: CAGCGTGATTGCGATCGCATTT at -129 (score 4.3). Genes: nqrA-2 (Shewmr4_0936): Na(+)-translocating NADH-quinone reductase subunit A (EC 1.6.5.-); nqrB-2 (Shewmr4_0937): Na(+)-translocating NADH-quinone reductase subunit B (EC 1.6.5.-); nqrC-2 (Shewmr4_0938): Na(+)-translocating NADH-quinone reductase subunit C (EC 1.6.5.-); nqrD-1 (Shewmr4_0939): Na(+)-translocating NADH-quinone reductase subunit D (EC 1.6.5.-); nqrE-2 (Shewmr4_0940): Na(+)-translocating NADH-quinone reductase subunit E (EC 1.6.5.-); nqrF-2 (Shewmr4_0941): Na(+)-translocating NADH-quinone reductase subunit F (EC 1.6.5.-).
- phhA-phhB. Site: AACTGTGAGGGAGTTAACAAAA at -75 (score 4.5). Genes: phhA (Shewmr4_2607): Phenylalanine-4-hydroxylase (EC 1.14.16.1); phhB (Shewmr4_2606): Pterin-4-alpha-carbinolamine dehydratase (EC 4.2.1.96).
- SO0584. Site: TTTTGTTACTCATCGCACATTT at -156 (score 4.4). Genes: SO0584 (Shewmr4_0583): methyl-accepting chemotaxis protein.
- phk. Site: AATTTGGATGTAGAACACATTT at -95 (score 4.3). Genes: phk (Shewmr4_2965): Xylulose-5-phosphate phosphoketolase (EC 4.1.2.9).
- ppc-yceB. Sites: AATATTGCGTTAGCTCGCATTT at -228 (score 3.7); TATCGTGATTAGTTGCATATAA at -184 (score 4.3). Genes: ppc (Shewmr4_3710): phosphoenolpyruvate carboxylase (EC 4.1.1.31); yceB (Shewmr4_3711): uncharacterized lipoprotein YceB precursor.
- fadD1. Site: TTATGTGATGATGATCAAAATT at -155 (score 5.1). Genes: fadD1 (Shewmr4_2177): Long-chain-fatty-acid--CoA ligase (EC 6.2.1.3).
- cadC-Shewmr4_0780. Site: TTTATTGATGCATTTCACAGAT at -118 (score 4.5). Genes: cadC (Shewmr4_0779): transcriptional regulator-related protein; Shewmr4_0780: hypothetical protein.
- resA-SO2101-Shewmr4_1825-apbE-SO2104-SO2105. Sites: ATTCTTGATGCATATCAAGAAT at -266 (score 4.2); TAACATGATGCAGATCTAATTT at -206 (score 4.2). Genes: resA (Shewmr4_1823): C-type cytochrome biogenesis protein ResA (thioredoxin); SO2101 (Shewmr4_1824): lipoprotein, putative; Shewmr4_1825: hypothetical protein; apbE (Shewmr4_1826): thiamin biosynthesis lipoprotein ApbE; SO2104 (Shewmr4_1827): DNA-binding response regulator for Quinone-reactive Ni/Fe-hydrogenase; SO2105 (Shewmr4_1828): Signal transduction histidine kinase for Quinone-reactive Ni/Fe-hydrogenase ## FIG-predicted.
- Sbal_0179-menD-SO4574-menC-SO4576. Sites: AGTTAAGATACAGAACACATTA at -287 (score 3.7); ACTTGAGACTGGTTTCACATTA at -92 (score 4.1). Genes: Sbal_0179 (Shewmr4_3766): transcriptional regulator, LysR family; menD (Shewmr4_3767): 2-succinyl-5-enolpyruvyl-6-hydroxy-3-cyclohexene-1-carboxylic-acid synthase (EC 2.2.1.9); SO4574 (Shewmr4_3768): 2-succinyl-6-hydroxy-2,4-cyclohexadiene-1-carboxylate synthase (EC 4.2.99.20); menC (Shewmr4_3769): O-succinylbenzoate-CoA synthase (EC 4.2.1.-); SO4576 (Shewmr4_3770): O-succinylbenzoic acid--CoA ligase (EC 6.2.1.26).
- SO4519. Site: TTTTGTTAAGCAGATCATGTTT at -236 (score 4.1). Genes: SO4519 (Shewmr4_3729): sodium-dependent transporter.
- SO4520. Site: AAACATGATCTGCTTAACAAAA at -172 (score 4.4). Genes: SO4520 (Shewmr4_3730): Oxygen-independent coproporphyrinogen III oxidase, putative.
- SO0572. Site: TATTTTGACGCATGTCAAAATT at -102 (score 4.5). Genes: SO0572 (Shewmr4_0573): enoyl-CoA hydratase (EC 4.2.1.17).
- astC-astA-astD-SO0620. Site: AACTGGTATTTTGATCACAATT at -142 (score 4). Genes: astC (Shewmr4_0611): Acetylornithine aminotransferase (EC 2.6.1.11) / N-succinyl-L,L-diaminopimelate aminotransferase (EC 2.6.1.17) / Succinylornithine transaminase (EC 2.6.1.81); astA (Shewmr4_0612): Arginine N-succinyltransferase (EC 2.3.1.109); astD (Shewmr4_0613): Succinylglutamic semialdehyde dehydrogenase (EC 1.2.1.71); SO0620 (Shewmr4_0614): FIG008480: hypothetical protein.
- SO4606-SO4607-coxG-SO4609. Site: AGAAGTGATCTTGATCAATTTT at -318 (score 4.2). Genes: SO4606 (Shewmr4_3791): cytochrome c oxidase polypeptide II (EC 1.9.3.1); SO4607 (Shewmr4_3792): cytochrome c oxidase polypeptide I (EC 1.9.3.1); coxG (Shewmr4_3793): cytochrome oxidase biogenesis protein Cox11-CtaG, copper delivery to Cox1; SO4609 (Shewmr4_3794): cytochrome c oxidase polypeptide III (EC 1.9.3.1).
- Shewmr4_2871-SO1326. Site: AATAGTGATTTTTATTGCAAAT at -55 (score 4.3). Genes: Shewmr4_2871: hypothetical protein; SO1326 (Shewmr4_2870): COG1242: Predicted Fe-S oxidoreductase.
- SO3699.1. Site: AAGTGTTATGCCTATCCCATAT at -166 (score 4.3). Genes: SO3699.1 (Shewmr4_0857): hypothetical protein.
- SO4131. Sites: TTATGTGATTTTCACAACAACA at -199 (score 4.1); AATTGTAAATTTTTGCATATAT at -157 (score 3.8). Genes: SO4131 (Shewmr4_3504): nucleoside-binding outer membrane protein.
- hcp-hcr. Site: TAAGGTGATCTCCCTCTAAGAT at -124 (score 4). Genes: hcp (Shewmr4_2832): Hydroxylamine reductase (EC 1.7.-.-); hcr (Shewmr4_2831): Flavodoxin reductases (ferredoxin-NADPH reductases) family 1.
- hutC-hutU-hutH. Site: TTATGTGAGCCAGCTTGTATTT at -142 (score 4.1). Genes: hutC (Shewmr4_0098): histidine utilization repressor; hutU (Shewmr4_0099): urocanate hydratase (EC 4.2.1.49); hutH (Shewmr4_0100): histidine ammonia-lyase (EC 4.3.1.3).
- crp. Site: TTAGTTGACTAATATCACTAAA at -174 (score 3.5). Genes: crp (Shewmr4_0618): Cyclic AMP receptor protein Crp.
- purH-purD. Site: TATTGTGAAATCGCGCAGAAAA at -181 (score 4.1). Genes: purH (Shewmr4_0445): IMP cyclohydrolase (EC 3.5.4.10) / Phosphoribosylaminoimidazolecarboxamide formyltransferase (EC 2.1.2.3); purD (Shewmr4_0444): Phosphoribosylamine--glycine ligase (EC 6.3.4.13).
- cydD-cydC-cyaB. Sites: TTTATTGATCTTTATCTCATTT at -187 (score 4.4); TTTTGTGAATAGGCTAACAAAA at -167 (score 4.5). Genes: cydD (Shewmr4_3127): Transport ATP-binding protein CydD; cydC (Shewmr4_3126): Transport ATP-binding protein CydC; cyaB (Shewmr4_3125): adenylate cyclase CyaB, putative.
- Shewmr4_3765-nrfB-nrfC-nrfD-2. Site: AAATGTGATCTATGTCAAAAAA at -99 (score 5.2). Genes: Shewmr4_3765: hypothetical protein; nrfB (Shewmr4_3764): Cytochrome c-type protein NrfB precursor; nrfC (Shewmr4_3763): 4Fe-4S ferredoxin iron-sulfur binding domain-containing protein; nrfD-2 (Shewmr4_3762): nitrite reductase, quinol dehydrogenase component, NrfD.
- Shewmr4_2257. Site: TTTTGTGATCTTAATCACTGTA at -65 (score 4.9). Genes: Shewmr4_2257: hypothetical protein.
- hmgR. Sites: TAGTGTGATCTTCTTATCAATT at -148 (score 4.6); ATCTGTTATCTCAATCTAAAAA at -92 (score 3.9). Genes: hmgR (Shewmr4_2290): Tyrosine degradation transcriptional regulator, LysR family.
- fadB-fadA. Site: CTTTGTGCAGTGTATCACAAAG at -210 (score 4.1). Genes: fadB (Shewmr4_0018): enoyl-CoA hydratase (EC 4.2.1.17) / delta(3)-cis-delta(2)-trans-enoyl-CoA isomerase (EC 5.3.3.8) / 3-hydroxyacyl-CoA dehydrogenase (EC 1.1.1.35) / 3-hydroxybutyryl-CoA epimerase (EC 5.1.2.3); fadA (Shewmr4_0017): 3-ketoacyl-CoA thiolase (EC 2.3.1.16) @ acetyl-CoA acetyltransferase (EC 2.3.1.9).
- ccoN-ccoO-ccoQ-ccoP. Site: TTTTTTGACATGGCTCAAGTAT at -171 (score 4.3). Genes: ccoN (Shewmr4_2006): Cbb3-type cytochrome c oxidase, subunit I, CcoN; ccoO (Shewmr4_2007): Cbb3-type cytochrome c oxidase, subunit II, CcoO; ccoQ (Shewmr4_2008): Cbb3-type cytochrome c oxidase, subunit IV, CcoQ; ccoP (Shewmr4_2009): Cbb3-type cytochrome c oxidase, subunit III, CcoP.
- SO4232-glpK. Site: AAAAGTGATTTATCTCACTAAA at -201 (score 4.6). Genes: SO4232 (Shewmr4_3584): long-chain fatty acid transport protein; glpK (Shewmr4_3583): glycerol kinase (EC 2.7.1.30).
- fahA-maiA. Site: AAATGTGATTTTGCTCACGCTA at -196 (score 5.1). Genes: fahA (Shewmr4_2604): Fumarylacetoacetate hydrolase family protein; maiA (Shewmr4_2603): Maleylacetoacetate isomerase (EC 5.2.1.2).
- SO3553-purE-purK-SO3556. Site: TTTTGTAACTATGATCACACAA at -70 (score 4.5). Genes: SO3553 (Shewmr4_2974): putative sulfate permease; purE (Shewmr4_2975): phosphoribosylaminoimidazole carboxylase catalytic subunit (EC 4.1.1.21); purK (Shewmr4_2976): phosphoribosylaminoimidazole carboxylase ATPase subunit (EC 4.1.1.21); SO3556 (Shewmr4_2977): cyclic nucleotide phosphodiesterase, putative.
- frdC1-fdrC2-frdA-frdB. Sites: TTTTGTGATCCTCTTCTAAGAG at -144 (score 4.2); ATTTGTGAGCGATATTAATTTT at -77 (score 3.9). Genes: frdC1 (Shewmr4_0402): Fumarate reductase cytochrome b subunit; fdrC2 (Shewmr4_0403): Fumarate reductase cytochrome b subunit; frdA (Shewmr4_0404): Succinate dehydrogenase flavoprotein subunit (EC 1.3.99.1); frdB (Shewmr4_0405): Succinate dehydrogenase iron-sulfur protein (EC 1.3.99.1).
- SO4003. Site: TTTTATGATATTTTTCATATTG at -159 (score 4.3). Genes: SO4003 (Shewmr4_0481): response regulator.
- etfD. Site: AACTGTGACAGCGCTCACCCAA at -175 (score 4.3). Genes: etfD (Shewmr4_0272): Electron transfer flavoprotein-ubiquinone oxidoreductase (EC 1.5.5.1).
- yfiA-2. Site: AAATGTGATTTAGATCTCGTTT at -78 (score 5.1). Genes: yfiA-2 (Shewmr4_1132): Ribosome hibernation protein YfiA.
- SO1787. Site: AACTGAGATCCTGATCACACCG at -151 (score 3.7). Genes: SO1787 (Shewmr4_2502): probable membrane protein YPO2362.
- Sputcn32_0834-asnC. Site: AAAGGTGACGAGTATAACAAAA at -156 (score 4.2). Genes: Sputcn32_0834 (Shewmr4_3139): ribosomal large subunit pseudouridine synthase A (EC 4.2.1.70); asnC (Shewmr4_3140): regulatory protein AsnC.
- swp_4060. Site: AAACTTGCGTCACCTCACATAA at -203 (score 3.9). Genes: swp_4060 (Shewmr4_3074): phospholipase A1 precursor (EC 3.1.1.32, EC 3.1.1.4); outer membrane phospholipase A.
- SO3967. Site: TTAAGTGATCTTGGCCACAATC at -125 (score 4.2). Genes: SO3967 (Shewmr4_0667): Molybdenum-binding periplasmic protein.
- psrA-psrB-psrC. Site: CTTATTGATCTTATTCACGATT at -273 (score 4). Genes: psrA (Shewmr4_3444): polysulfide reductase, subunit A; psrB (Shewmr4_3443): polysulfide reductase, subunit B; psrC (Shewmr4_3442): polysulfide reductase, subunit C.
- mtrD-mtrE-mtrF-omcA. Sites: TTATGTGACAAAAATCTCAATG at -295 (score 4.4); AAGTGAGAACAAGATCACACTT at -172 (score 4.3). Genes: mtrD (Shewmr4_2506): periplasmic decaheme cytochrome c, MtrD; mtrE (Shewmr4_2507): outer membrane protein, MtrE; mtrF (Shewmr4_2508): surface localized decaheme cytochrome c lipoprotein, MtrF; omcA (Shewmr4_2509): surface localized decaheme cytochrome c lipoprotein, OmcA.
- Shewana3_2910. Site: TAATGTTAGCCCCCTCACACTT at -271 (score 4.5). Genes: Shewana3_2910 (Shewmr4_2741): putative membrane protein.
- mtrF. Site: ATTTGTTACCCACCTCTTATTT at -202 (score 4). Genes: mtrF (Shewmr4_2613): decaheme cytochrome c MtrF.
- purT. Site: TAGCTTGATCGAAAACACAGTT at -121 (score 3.9). Genes: purT (Shewmr4_3020): phosphoribosylglycinamide formyltransferase 2 (EC 2.1.2.-).
- hemB-1. Site: GTTTGTGATCGCCATCACTAAC at -217 (score 4). Genes: hemB-1 (Shewmr4_2183): porphobilinogen synthase (EC 4.2.1.24).
- Sama_2599. Site: TGCTTTGATTTACATCACAATT at -86 (score 4.6). Genes: Sama_2599 (Shewmr4_1948): putative lipoprotein.
- kefA. Site: TTACATGATACGCTTCACAATG at -94 (score 4.3). Genes: kefA (Shewmr4_3509): mechanosensitive ion channel.
- Shewana3_3924. Site: TTTTGCGATCCGCCTCACAATC at -304 (score 4.6). Genes: Shewana3_3924 (Shewmr4_3728): methyl-accepting chemotaxis protein.
- SO3552-SO3551-Shewmr4_2971. Site: TTGTGTGATCATAGTTACAAAA at -165 (score 4.4). Genes: SO3552 (Shewmr4_2973): Von Willebrand factor type A domain protein; SO3551 (Shewmr4_2972): RNA polymerase sigma-70 factor, ECF subfamily; Shewmr4_2971: hypothetical protein.
- SO3890. Site: CCCTGTGATCTAGCTCAAATTT at -198 (score 4.3). Genes: SO3890 (Shewmr4_3223): methyl-accepting chemotaxis protein.
- omp35. Site: AAATGTGTAAAACCACACAAAA at -67 (score 3.7). Genes: omp35 (Shewmr4_3228): outer membrane porin.
- lpdA. Site: TATTGTGATCAGTATCAAACAC at -113 (score 4.7). Genes: lpdA (Shewmr4_0430): Dihydrolipoamide dehydrogenase (EC 1.8.1.4).
- Shewmr4_3498. Sites: AACATTGAACTAGATCACAATT at -187 (score 4.2); TTAATTGACCTAGATCAAACTT at -93 (score 4.3). Genes: Shewmr4_3498: hypothetical protein.
- ydhD. Site: ATTTGTGATGTGAATCATTGTT at -157 (score 4.5). Genes: ydhD (Shewmr4_1573): Probable monothiol glutaredoxin ydhD.
- mtrC-mtrA-mtrB. Site: TAGAAAGATCCAAGTCACACAT at -189 (score 3.5). Genes: mtrC (Shewmr4_2510): surface localized decaheme cytochrome c lipoprotein, MtrC; mtrA (Shewmr4_2511): periplasmic decaheme cytochrome c, MtrA; mtrB (Shewmr4_2512): outer membrane protein, MtrB.
- mccA. Sites: GAATGTGATCTGTCTCGGCATT at -328 (score 3.8); TAATGTGCTCTAGCTCAGGTTT at -133 (score 4.4). Genes: mccA (Shewmr4_0488): cytochrome c, putative.
- SO4134. Sites: AAGTGTGAGCCAGATCTAACTC at -205 (score 4); AATATTGATCCAAATCACGTTT at -91 (score 4.6). Genes: SO4134 (Shewmr4_3506): Protein of unknown function DUF465.
- SO4503-SO4502. Sites: TTGTTTGAGGTGGATCATCAAA at -187 (score 4); AATTGCGACGGATCACGCATTT at -91 (score 4). Genes: SO4503 (Shewmr4_3714): formate dehydrogenase chain D (EC 1.2.1.2); SO4502 (Shewmr4_3713): conserved domain protein.
- SO0939-Shewmr4_0781. Sites: TACTGTGATCCCGTTAACCCAA at -383 (score 4.3); TAATGTGCGTTGATGCACATTG at -217 (score 4). Genes: SO0939 (Shewmr4_0782): split-soret diheme cytochrome c; Shewmr4_0781: hypothetical protein.
- SO3553-purE-purK-SO3556. Site: TTTTGTAACTATGATCACACAA at -70 (score 4.5). Genes: SO3553 (Shewmr4_2974): putative sulfate permease; purE (Shewmr4_2975): phosphoribosylaminoimidazole carboxylase catalytic subunit (EC 4.1.1.21); purK (Shewmr4_2976): phosphoribosylaminoimidazole carboxylase ATPase subunit (EC 4.1.1.21); SO3556 (Shewmr4_2977): cyclic nucleotide phosphodiesterase, putative.
- SO1414-SO1413. Site: AATCGGGATTAAGCTCACATCA at -263 (score 4). Genes: SO1414 (Shewmr4_0299): flavocytochrome c flavin subunit; SO1413 (Shewmr4_0300): flavocytochrome c heme subunit.
- SO4142-SO4143-SO4144. Site: GAAAGTGATACACCTCAAATAA at -118 (score 4.2). Genes: SO4142 (Shewmr4_3511): cytochrome c family protein; SO4143 (Shewmr4_3512): hypothetical protein; SO4144 (Shewmr4_3513): octaheme tetrathionate reductase.
- SO2753. Site: TTAAGTGATCTGGCTCACTTAA at -234 (score 4.8). Genes: SO2753 (Shewmr4_2373): prolyl endopeptidase (EC 3.4.21.26).
- SO3811-ppiA-SO3813-ampG. Site: AATTGTTAAGTATTTCATATTG at -142 (score 4.1). Genes: SO3811 (Shewmr4_3152): lipoprotein, putative; ppiA (Shewmr4_3153): peptidyl-prolyl cis-trans isomerase ppiA precursor (EC 5.2.1.8); SO3813 (Shewmr4_3154): hypothetical protein; ampG (Shewmr4_3155): AmpG permease.
- SO3895. Site: AAATGTGATCTGGATCATTGGA at -309 (score 3.9). Genes: SO3895 (Shewmr4_3226): HesA/MoeB/ThiF family protein related to EC-YgdL.
- SO3406-SO3407-SO3408. Sites: ATTTGTGACAAATTGCACATTA at -278 (score 4.8); ATTCGTTAGGGATCTCACAGAT at -205 (score 4.1). Genes: SO3406 (Shewmr4_1148): FIG024006: iron uptake protein; SO3407 (Shewmr4_1147): FIG138928: iron-regulated membrane protein; SO3408 (Shewmr4_1146): FIG016502: iron uptake protein.
- pepQ-SO0023-trkH-1-hemG. Site: CTTTGTGATACACTGCACAAAG at -255 (score 4.4). Genes: pepQ (Shewmr4_0019): Xaa-Pro dipeptidase PepQ (EC 3.4.13.9); SO0023 (Shewmr4_0020): FIG000605: protein co-occurring with transport systems (COG1739); trkH-1 (Shewmr4_0021): potassium uptake protein TrkH; hemG (Shewmr4_0022): protoporphyrinogen IX oxidase, oxygen-independent, HemG (EC 1.3.-.-).
- lldP-dldD. Sites: TCGAGTGACATAGATCACAGTT at -263 (score 4.1); CAAAATGATCTAGATCATATTA at -181 (score 4.2). Genes: lldP (Shewmr4_2734): L-lactate permease; dldD (Shewmr4_2735): D-lactate dehydrogenase, Fe-S protein, FAD/FMN-containing.
- sodB. Site: AACAATGATTCACATCACAAAT at -91 (score 4.3). Genes: sodB (Shewmr4_1572): superoxide dismutase [Fe] (EC 1.15.1.1).
- fadE2. Site: AATTGTGATCGCAATCAACAAA at -72 (score 4.8). Genes: fadE2 (Shewmr4_2146): Acyl-CoA dehydrogenase, short-chain specific (EC 1.3.99.2).
- mdh. Site: AAATTAGATCCATGTCACACAT at -46 (score 4.3). Genes: mdh (Shewmr4_3339): malate dehydrogenase (EC 1.1.1.37).
- mtrF. Site: ATTTGTTACCCACCTCTTATTT at -202 (score 4). Genes: mtrF (Shewmr4_2613): decaheme cytochrome c MtrF.
- Shewana3_0734. Site: TCCAATGATCCAGATCACATTT at -130 (score 4). Genes: Shewana3_0734 (Shewmr4_3227): outer membrane porin, putative.
- rpsT. Site: TTAGGTGATTCATCTCAAAAAA at -225 (score 4.5). Genes: rpsT (Shewmr4_2960): SSU ribosomal protein S20p.
- cymA. Site: AAATGTCGTCTTGATCACATTT at -308 (score 4.3). Genes: cymA (Shewmr4_3777): membrane anchored tetraheme cytochrome c, CymA.
- yfiA-1. Site: TTCTTTGATAAATCTCACATTT at -142 (score 4.6). Genes: yfiA-1 (Shewmr4_1150): ribosomal subunit interface protein.
- lipB-lipA. Site: AAATGTGATCTGTCTTACATTT at -74 (score 5.2). Genes: lipB (Shewmr4_0985): Octanoate-[acyl-carrier-protein]-protein-N-octanoyltransferase; lipA (Shewmr4_0984): Lipoate synthase.
- Shewmr4_1141-SO3412-SO3411. Site: AGATGTGACTTGCCTCACAATT at -85 (score 5). Genes: Shewmr4_1141: hypothetical protein; SO3412 (Shewmr4_1142): extracellular solute-binding proteins, family 3 protein; SO3411 (Shewmr4_1143): tricorn protease homolog (EC 3.4.21.-).
- SO3090-SO3091-Shewmr4_1404-SO3093-SO3094-SO3095. Site: AAGTGTGATCTGATTCTAACTT at -160 (score 4.6). Genes: SO3090 (Shewmr4_1406): MoxR-like ATPase in aerotolerance operon; SO3091 (Shewmr4_1405): Conserved hypothetical protein; Shewmr4_1404: hypothetical protein; SO3093 (Shewmr4_1403): von Willebrand factor type A domain protein; SO3094 (Shewmr4_1402): TPR domain protein in aerotolerance operon; SO3095 (Shewmr4_1401): hypothetical protein.
- Shewmr4_1376. Site: AATAGTGATAAAGATCGCGTTT at -171 (score 4.5). Genes: Shewmr4_1376: hypothetical protein.
- nhaD. Site: CAATGTGATTGATATCAATAAA at -239 (score 4.3). Genes: nhaD (Shewmr4_0778): Na+/H+ antiporter NhaD type.
